Nitrogen metabolism

Organism: Toxoplasma gondii ME49
Source: Library of Apicomplexan Metabolic Pathways (LAMP)

The nitrogen metabolism pathway is a metabolic capability that is same in Toxoplasma gondii and Plasmodium falciparum. This shows the utilisation of nitrate and nitrite from host as source of nitrogen and the de novo synthesis of non essential amino acids glutamate and glutamine from it. The nitrate and nitrite transporters present in the genome are also given in the table below.

Sources and fates of metabolites:
- substrate Nitrate, from Host
- product Carbamoylphosphate, used in Pyrimidine metabolism
- substrate Nitrite, from Host
- product L-Glutamine, used in Glutamate metabolism
- substrate 2-oxoglutarate, from Pyruvate metabolism, Tricarboxylic acid (TCA) cycle
- product L-Glutamate, used in Glutamate metabolism

Enzymes:
- Glutamate dehydrogenase; EC Number: 1.4.1.2; Gene id: TGME49_249390; Protein localisation: Mitochondrion; Localisation data source: Previous publication
- Glutamate dehydrogenase; EC Number: 1.4.1.4; Gene id: TGME49_293180; Protein localisation: Cytosol; Localisation data source: Previous publication
- Nitrate reductase; EC Number: 1.7.1.3; Gene id: TGME49_262910; Protein localisation: Cytosol; Localisation data source: Previous publication
- Nitrite reductase; EC Number: 1.7.1.4; Gene id: TGME49_207620; Protein localisation: Plasma membrane; Localisation data source: Previous publication
- Glutamate-ammonia ligase; EC Number: 6.3.1.2; Gene id: TGME49_273490; Protein localisation: Cytosol; Localisation data source: Previous publication
- Carbamoyl-phosphate synthase; EC Number: 6.3.4.16; Gene id: TGME49_215260; Protein localisation: Cytosol; Localisation data source: Previous publication
- Nitrite transporter; EC Number: none; Gene id: TGME49_209800; Protein localisation: Plasma membrane; Localisation data source: Previous publication; GO annotation
- Nitrite transporter; EC Number: none; Gene id: TGME49_229170; Protein localisation: Membrane; Localisation data source: GO annotation
- Nitrite transporter; EC Number: none; Gene id: TGME49_292110; Protein localisation: Membrane; Localisation data source: GO annotation
- Nitrate transporter; EC Number: none; Gene id: TGME49_305770
